Trimethaphan
Mus musculus, Comparative Toxicogenomics Database, MeSH D014294

Interactions in context:
- SPN protein results in decreased susceptibility to Trimethaphan (PMID 18711009)
